MNXR152087: 3-Hydroxybutan-2-one:D-ribose-5-phosphate aldehydetransferase

Reaction: ACTN (MNXM1137655) + alpha-D-ribofuranose 5-phosphate (MNXM1363910) = 2 H(+) (MNXM1) + 1-deoxy-D-altro-heptulose 7-phosphate (MNXM4231) + acetaldehyde (MNXM75)
Mass and charge balanced.
Compounds:
- ACTN (MNXM1137655; seedM:cpd00361), C4H8O2, charge 0, SMILES CC(=O)[C@H](C)O
- alpha-D-ribofuranose 5-phosphate (MNXM1363910; chebi:18189), C5H11O8P, charge 0, SMILES O=P(O)(O)OC[C@H]1O[C@H](O)[C@H](O)[C@@H]1O
- H(+) (MNXM1; mnx:PROTON), H, charge 1, SMILES [H+]
- 1-deoxy-D-altro-heptulose 7-phosphate (MNXM4231; chebi:57764), C7H13O9P, charge -2, SMILES CC(=O)[C@@H](O)[C@H](O)[C@H](O)[C@H](O)COP(=O)([O-])[O-]
- acetaldehyde (MNXM75; chebi:15343), C2H4O, charge 0, SMILES CC=O
EC numbers: 2.2.1.4 (acetoin--ribose-5-phosphate transaldolase)

The same reaction in each source database:
- ModelSEED rxn01687 (3-Hydroxybutan-2-one:D-ribose-5-phosphate aldehydetransferase; 1-deoxy-D-altro-heptulose-7-phosphate synthase; 1-deoxy-D-altro-heptulose-7-phosphate synthetase; 3-hydroxybutan-2-one:D-ribose-5-phosphate aldehydetransferase; 3-hydroxybutan-2-one:D-ribose-5-phosphate aldehydetransferase [wrong substrate name]; R02345; acetoin-ribose-5-phosphate transaldolase): ribose-5-phosphate + ACTN = Acetaldehyde + 1-Deoxy-D-altro-heptulose 7-phosphate
